Automatic matches of the figure's words to Homo sapiens gene names (unchecked): MITF, WNT5A, CTNNB1, GLI2, LATS1, APC, GSK3B, MST1, SAV1, CDH1, SMO, PTCH1, SHH, SRC, STAT3, LATS2, TWIST1, ZEB1, MTOR, TCF3, PAX3

Caption: Signaling network in skin cancer stem cell niche. Overactivation of core signaling pathways, encompassing Shh, Wnt, YAP/ TAZ, and Notch, augments the expression of molecules associated with proliferation, thereby fostering the expansion and persistence of CSCs. Dysregulated expression of E-cadherin and α-catenin disrupts the cytoplasmic sequestration of β-catenin, potentiating Wnt signaling, while concurrently diminishing the association between 14–3-3 and YAP, thereby attenuating YAP proteasomal degradation. Stimulation of integrin-SRC signaling by stiff ECM promotes CSC proliferation by upregulating the PI3K/AKT/mTOR and JAK/STAT3 signaling pathways. Subsequently, these pathways facilitate the upregulation of YAP/TAZ and cell-cycle gene expression, disrupt adherens junctions, and prevent apoptosis in tumor cells. Within the CSC niche, modulation of inflammation, attenuation of Hippo signaling, and stimulation of Notch and JAK/STAT3 pathways potentiate the activity of YAP/TAZ. Hyperactivation of YAP/TAZ signaling induces cis-inhibition of Notch signaling, thereby impeding CSC differentiation. The maintenance of CSC quiescence by Notch signaling is reinforced by HIF-1α, which is stabilized within the hypoxic tumor microenvironment, along with regulatory crosstalk involving the Wnt/β-catenin, Shh, and YAP/TAZ signaling pathways. The migration and metastasis of skin cancers are facilitated by EMT, which is initiated by the switch from E-cadherin to N-cadherin. This shift is enhanced by factors secreted from CSCs and cellular compartments within the ECM, alongside the hyperactivation of key signaling pathways in the CSC niche. Notable pathways involved include Wnt/β-catenin, Notch, Shh/GLI, PTEN/PI3K, and JAK/STAT3 pathways. These pathways contribute to the upregulation of mesenchymal phenotype markers, such as SNAIL, SLUG, TWIST1, ZEB1/2, SIP1, and TCF3, facilitating the transition to a more invasive phenotype of skin tumors. CSC, cancer stem cell; SMO, smoothened; PTCH, Patched; Gli, Glioma-associated oncogene homolog; NICD, Notch intracellular domain; TCF/LEF, T-cell factor/lymphoid enhancer-binding factor; LATS1/2, Large tumor suppressor 1 and 2; MST1/2, Mammalian sterile20-like 1 and 2; YAP/TAZ, Yes-associated protein/Transcriptional coactivator with PDZ-binding motif; TEAD, TEA domain transcription factor; FAK, Focal adhesion kinase; ECM, Extracellular matrix; PI3K/AKT/mTOR, Phosphoinositide 3-kinase/AKT/Mammalian target of rapamycin; JAK/STAT3, Signal transducer and activator of transcription 3; HIF, hypoxia-inducible factor; EMT, Epithelial-mesenchymal transition; SNAIL, Snail Family Transcriptional Repressor 1; SLUG, Snail Family Transcriptional Repressor 2; TWIST1, Twist family bHLH transcription factor 1; ZEB1/2, Zinc finger E-box binding homeobox 1/2; SIP1, Smad interacting protein 1; TCF3, Transcription factor 3; NF-κB, Nuclear factor-kappa B; MITF, Microphthalmia-associated transcription factor; PAX3, Paired box gene 3. Some figure components were created in BioRender. Pham, Q. (2025) https://BioRender.com/z83f047
Paper: Double-sided niche regulation in skin stem cell and cancer: mechanisms and clinical applications. Trang Thao Quoc Pham, et al. Mol Cancer. 2025;24(NA). PMC12093937, F3
Pathway figure: Signaling network in skin cancer stem cell niche
